MNXR152175: glucosyltransferase II (LPS core synthesis)

Reaction: UDP + H(+) + glucosyl-galactosyl-glucosyl-inner core oligosaccharide lipid A = UDP-alpha-D-glucose + galactosyl-glucosyl-inner core oligosaccharide lipid A
Mass and charge balanced.
Compounds:
- UDP (MNXM1102128; chebi:58223), C9H11N2O12P2, charge -3, SMILES O=C1C=CN([C@@H]2O[C@H](COP(=O)([O-])OP(=O)([O-])[O-])[C@@H](O)[C@H]2O)C(=O)N1
- H(+) (MNXM1; mnx:PROTON), H, charge 1, SMILES [H+]
- glucosyl-galactosyl-glucosyl-inner core oligosaccharide lipid A (MNXM738094; metacycM:CPD0-2261), C163H281N2O89P4, charge -11, SMILES CCCCCCCCCCCCCC(=O)O[C@H](CCCCCCCCCCC)CC(=O)O[C@@H]1[C@@H](NC(=O)C[C@@H](CCCCCCCCCCC)OC(=O)CCCCCCCCCCC)[C@H](OC[C@H]2O[C@H](OP(=O)([O-])[O-])[C@H](NC(=O)C[C@H](O)CCCCCCCCCCC)[C@@H](OC(=O)C[C@H](O)CCCCCCCCCCC)[C@@H]2O)O[C@H](CO[C@]2(C(=O)[O-])C[C@@H](O[C@]3(C(=O)[O-])C[C@@H](O[C@]4(C(=O)[O-])C[C@@H](O)[C@@H](O[C@@H]5O[C@@H](C)[C@H](O)[C@@H](O)[C@H]5O)[C@@H]([C@H](O)CO)O4)[C@@H](O)[C@@H]([C@H](O)CO)O3)[C@@H](O[C@H]3O[C@H]([C@H](O)CO)[C@@H](OP(=O)([O-])[O-])[C@H](O[C@@H]4O[C@H]([C@H](O)CO[C@H]5O[C@H]([C@@H](O)CO)[C@@H](O)[C@H](O)[C@@H]5O)[C@@H](OP(=O)([O-])[O-])[C@H](O[C@@H]5O[C@H](CO[C@@H]6O[C@H](CO)[C@H](O)[C@H](O)[C@H]6O)[C@@H](O)[C@H](O[C@@H]6O[C@H](CO)[C@@H](O)[C@H](O)[C@H]6O)[C@H]5O)[C@@H]4O)[C@@H]3O)[C@@H]([C@H](O)CO)O2)[C@H]1OP(=O)([O-])[O-]
- UDP-alpha-D-glucose (MNXM1364019; chebi:58885), C15H22N2O17P2, charge -2, SMILES O=C1C=CN([C@@H]2O[C@H](COP(=O)([O-])OP(=O)([O-])O[C@H]3O[C@H](CO)[C@@H](O)[C@H](O)[C@H]3O)[C@@H](O)[C@H]2O)C(=O)N1
- galactosyl-glucosyl-inner core oligosaccharide lipid A (MNXM737975; metacycM:CPD0-2258), C157H271N2O84P4, charge -11, SMILES CCCCCCCCCCCCCC(=O)O[C@H](CCCCCCCCCCC)CC(=O)O[C@@H]1[C@@H](NC(=O)C[C@@H](CCCCCCCCCCC)OC(=O)CCCCCCCCCCC)[C@H](OC[C@H]2O[C@H](OP(=O)([O-])[O-])[C@H](NC(=O)C[C@H](O)CCCCCCCCCCC)[C@@H](OC(=O)C[C@H](O)CCCCCCCCCCC)[C@@H]2O)O[C@H](CO[C@]2(C(=O)[O-])C[C@@H](O[C@]3(C(=O)[O-])C[C@@H](O[C@]4(C(=O)[O-])C[C@@H](O)[C@@H](O[C@@H]5O[C@@H](C)[C@H](O)[C@@H](O)[C@H]5O)[C@@H]([C@H](O)CO)O4)[C@@H](O)[C@@H]([C@H](O)CO)O3)[C@@H](O[C@H]3O[C@H]([C@H](O)CO)[C@@H](OP(=O)([O-])[O-])[C@H](O[C@@H]4O[C@H]([C@H](O)CO[C@H]5O[C@H]([C@@H](O)CO)[C@@H](O)[C@H](O)[C@@H]5O)[C@@H](OP(=O)([O-])[O-])[C@H](O[C@@H]5O[C@H](CO[C@@H]6O[C@H](CO)[C@H](O)[C@H](O)[C@H]6O)[C@@H](O)[C@H](O)[C@H]5O)[C@@H]4O)[C@@H]3O)[C@@H]([C@H](O)CO)O2)[C@H]1OP(=O)([O-])[O-]

The same reaction in each source database:
- ModelSEED rxn08619 (glucosyltransferase II (LPS core synthesis); GLCTR2): UDP-glucose + galactosyl-glucosyl-inner core oligosaccharide lipid A = UDP + glucosyl-galactosyl-glucosyl-inner core oligosaccharide lipid A
